Repression of or mutation in several upstream regulators of homologous recombination (HR) can be synthetically lethal with PARP1 inhibition because they can cause a variety of HR repair defects that prevent fork restart
Drugging the Cancers Addicted to DNA Repair. Jac A. Nickoloff, et al. J Natl Cancer Inst. 2017 Nov;109(11):djx059. PMC5436301, F6

Repression of or mutation in several upstream regulators of homologous recombination (HR) can be synthetically lethal with PARP1 inhibition because they can cause a variety of HR repair defects that prevent fork restart. These upstream regulators include several CDKs, PTEN, USP11, and the cohesins. Inherited or acquired mutations in downstream HR components such as RAD51, MRE11, BLM, and WRN can lead to cancer. Such cancers also demonstrate synthetic lethality with PARP1 inhibition, although there could be biologically significant normal tissue toxicity when the mutation is an inherited autosomal recessive. When HR is defective in any of these cases, Pol θ inhibition would also be synthetically lethal because Pol θ is also required for the alternative nonhomologous end joining backup replication fork repair pathway.

Text mining of the figure suggests these Homo sapiens genes: PARP1, PTEN, USP11, H2AX, MRE11, RAD51, BLM, WRN, POLE
